MNXR166795: reaction in the MetaNetX namespace

Reaction: a 1-acyl-sn-glycero-3-phosphoethanolamine + a 1,2-diacyl-sn-glycerol = a 1,2-diacyl-sn-glycero-3-phosphoethanolamine + a 2-acylglycerol
Not balanced or not checked.
Compounds:
- a 1-acyl-sn-glycero-3-phosphoethanolamine (MNXM1107784; chebi:64381), C6H13NO7P*, charge 0, SMILES [*]C(=O)OC[C@@H](O)COP(=O)([O-])OCC[NH3+]
- a 1,2-diacyl-sn-glycerol (MNXM1108364; chebi:17815), C5H6O5*2, charge 0, SMILES [*]C(=O)OC[C@H](CO)OC([*])=O
- a 1,2-diacyl-sn-glycero-3-phosphoethanolamine (MNXM1108118; chebi:64612), C7H12NO8P*2, charge 0, SMILES [*]C(=O)OC[C@H](COP(=O)([O-])OCC[NH3+])OC([*])=O
- a 2-acylglycerol (MNXM734332; chebi:17389), C4H7O4*, charge 0, SMILES [*]C(=O)OC(CO)CO

The same reaction in each source database:
- Rhea 32855: a 2-acylglycerol + a 1,2-diacyl-sn-glycero-3-phosphoethanolamine = a 1-acyl-sn-glycero-3-phosphoethanolamine + a 1,2-diacyl-sn-glycerol
